Pathway figure: Biosynthesis of CL and PE
Paper: Phospholipid ebb and flow makes mitochondria go. Michelle Grace Acoba, et al. J Cell Biol. 2020 Aug 3;219(8):e202003131. PMC7401802, F1
Text mining of the figure suggests these Homo sapiens genes: LPA, GPAT3, AGPAT4, AGK, PRELID1, MOG, PLSCR3, PGP, PGS1, PTPMT1, PSS, PC, PISD

Caption: Biosynthesis of CL and PE. (A) CL production starts with PA, which can be sourced from multiple pathways (). PA needs to be trafficked to the matrix side of the IMM, where CL biosynthetic enzymes reside. PA shuttling from the OMM to the IMM is performed by Ups1-Mdm35/PRELID1-TRIAP1. Trafficking of CL or PA between OMM and IMM may also involve proteins at contact sites such as NDPK-D and MtCK. PLSCR3 promotes CL externalization to the OMM. It may transport CL or PA from the IMM to OMM or facilitate CL flip-flop from the inner to outer leaflet of the IMM. (B) PE is produced in the ER and mitochondria. ER pathways include the CDP–ethanolamine/Kennedy pathway (1), lysophosphatidylethanolamine acylation in yeast (2), and head group base exchange with PS in mammals (3). In mammals, PS can also be formed via base exchange with PC by PSS2, while in yeast, it is generated from CDP-DAG and serine by Cho1. PS produced in the MAM by PSS1/PSS2/Cho1 is then translocated to the OMM with the help of ER-mitochondrion MCS, such as ERMES in yeast. Ups2-Mdm35/PRELID3b-TRIAP1 transports PS to the IMM, where Psd1/PISD decarboxylates it to PE (4). Tethering of IMM and OMM by MICOS may allow Psd1/PISD to convert PS to PE in the OMM (5). PE made in the mitochondrion is exported to the ER, where it serves as a substrate for PC production. PE from the ER or OMM can also reach the IMM to a limited extent. Unresolved mechanisms are depicted by red arrows. MOG, monoacylglycerol.
